Left side:
- digitoxin [digitoxin(1−)]: CHEBI:145796; formula C41H63O13, charge -1; SMILES C[C@H]1O[C@@H](O[C@H]2[C@@H](O)C[C@H](O[C@H]3[C@@H](O)C[C@H](O[C@H]4CC[C@@]5(C)[C@H](CC[C@@H]6[C@@H]5CC[C@]5(C)[C@@H](c7cc(=O)o[cH-]7)CC[C@]65O)C4)O[C@@H]3C)O[C@@H]2C)C[C@H](O)[C@@H]1O
- 2 x Fe(II)-[cytochrome c]: GENERIC:10350; reactive part Fe(2+) (CHEBI:29033)
- 3 x H(+) [hydron]: CHEBI:15378; formula H, charge 1; SMILES [H+]
Right side:
- dihydrodigitoxin: CHEBI:282234; formula C41H66O13, charge 0; SMILES C[C@H]1O[C@@H](O[C@H]2[C@@H](O)C[C@H](O[C@H]3[C@@H](O)C[C@H](O[C@H]4CC[C@@]5(C)[C@H](CC[C@@H]6[C@@H]5CC[C@]5(C)[C@@H]([C@@H]7COC(=O)C7)CC[C@]65O)C4)O[C@@H]3C)O[C@@H]2C)C[C@H](O)[C@@H]1O
- 2 x Fe(III)-[cytochrome c]: GENERIC:14399; reactive part Fe(3+) (CHEBI:29034)
Reaction SMILES (left to right): [H][C@]12CC[C@]3([H])[C@]([H])(CC[C@@]4(C)[C@]3(O)CC[C@]4([H])C3=CC(=O)O[CH-]3)[C@@]1(C)CC[C@H](O[C@H]1C[C@H](O)[C@H](O[C@H]3C[C@H](O)[C@H](O[C@H]4C[C@H](O)[C@H](O)[C@@H](C)O4)[C@@H](C)O3)[C@@H](C)O1)C2.[Fe+2].[Fe+2].[H+].[H+].[H+]>>[H][C@@]1([C@@]2([H])CC[C@]3(O)[C@]4([H])CC[C@]5([H])C[C@@H](O[C@H]6C[C@H](O)[C@H](O[C@H]7C[C@H](O)[C@H](O[C@H]8C[C@H](O)[C@H](O)[C@@H](C)O8)[C@@H](C)O7)[C@@H](C)O6)CC[C@]5(C)[C@@]4([H])CC[C@]23C)COC(=O)C1.[Fe+3].[Fe+3]
Status: approved, chemically balanced.

Enzymes curated in Swiss-Prot (1 proteins, 1 organisms):
- Eggerthella lenta (strain ATCC 25559 / DSM 2243 / CCUG 17323 / JCM 9979 / KCTC 3265 / NCTC 11813 / VPI 0255 / 1899 B) (Eubacterium lentum): cgr2, Digoxin reductase (C8WLM1; physiological direction left-to-right; experimental; PMID:29761785)

Literature: PMID:29761785

These participants make up RHEA:62532: digitoxin + 2 Fe(II)-[cytochrome c] + 3 H(+) = dihydrodigitoxin + 2 Fe(III)-[cytochrome c]
